Decrease, GLI1/2 target gene expression leads to Apoptosis
Key event relationship 2882, AOP-Wiki
Upstream event: Decrease, GLI1/2 target gene expression
Downstream event: Apoptosis

Taxa (evidence): mouse (high)
Life stages: Embryo (high)
Sex: Unspecific

Part of:
- Antagonism of Smoothened receptor leading to orofacial clefting (AOP 460)

Description:
The GLI transcription factors are the main transcription factors of the Sonic Hedgehog (SHH) pathway. Sonic Hedgehog is a major developmental pathway involved in embryonic development. Disruption of SHH during critical windows of development can cause birth defects (ex. Orofacial clefting (OFCs)). OFCs caused by disruption to SHH are believed to be due to a decrease in cellular proliferation and an increase in apoptosis leading to a decrease in tissue outgrowth and the failure of the facial processes to meet and fuse (Lipinski, Song et al. 2010, Heyne, Melberg et al. 2015). This increase is apoptosis is believed to be due to a decrease in GLI1/2 target gene expression.

Evidence collection:
Pubmed was used as the primary database for evidence collection. Searches are organized by the date and search terms used in the supplementary table. Search results were initially screened through review of the title and abstract for potential for data relating GLI1 target gene expression and apoptosis. Each selected publication and its’ data were then examined to determine if support or lack thereof existed for this KER. Papers that did not show any data relating to this KER were discarded. The search terms used are organized below in Table 1.

Biological plausibility:
There is a high biological probability that disruption of GLI1/2 target gene expression leads to an increase in apoptosis.

Empirical evidence:
- In vitro
- None found
- In vivo
- Decreased GLI1/2 expression found using in situ hybridization was found on E9.5 embryos of all-trans RA (E 8.5 25mg/kg oral gavage) exposed pregnant dams. An increase in apoptosis of CNCC was also found in the E9.5 embryos. A rescue experiment with SAG (SMO agonist) dosed in combination with RA reduced the incidence of CP and CNCC apoptosis (Wang, Kurosaka et al. 2019).
- Chick embryos exposed to 200µl of 10% ethanol with an additional 20µl of 1% ethanol at stage 9-10 display saw decreased GLI and SHH expression in the head. These embryos also display a reduction in the growth of the frontonasal prominence, hypoplastic branchial arches, and increased apoptosis in cranial neural crest cells. Treatment with antibodies that block SHH signalling had the same impact (Ahlgren, Thakur et al. 2002).

Uncertainties and inconsistencies:
The relationship between GLI1/2 target gene expression and increased apoptosis has a high biological plausibility although there is currently lack of studies that address this relationship.

Known modulating factors:
Modulating Factor (MF) | MF Specification | Effect(s) on the KER | Reference(s)
Further work is needed to increase the understanding of this relationship and its’ modulating factors. | | |

Quantitative understanding:
The quantitative understanding of this relationship is low. No studies were found to exist to address dose response or time-scale data. Further work is needed to address these questions and create a better understanding of this relationship.

Response-response relationship:
Further work is needed to increase the understanding of this relationship and its’ response-response relationship.

Time scale:
Further work is needed to increase the understanding of this relationship and its’ time scale.

Feedback loops:
Further work is needed to increase the understanding of this relationship and shed light on what other feedback/forward loops are at play.

Taxonomic applicability:
The relationship between a decrease in cellular proliferation and a decrease in outgrowth has been demonstrated in both mouse and chick models. The relationship is biologically plausible in human, but to date no specific experiments have addressed this question.

References:
Ahlgren, S. C., V. Thakur and M. Bronner-Fraser (2002). "Sonic hedgehog rescues cranial neural crest from cell death induced by ethanol exposure." Proc Natl Acad Sci U S A 99(16): 10476-10481.
Cohen, M., A. Kicheva, A. Ribeiro, R. Blassberg, K. M. Page, C. P. Barnes and J. Briscoe (2015). "Ptch1 and Gli regulate Shh signalling dynamics via multiple mechanisms." Nature Communications 6(1): 6709.
Ferguson, M. W. (1988). "Palate development." Development 103 Suppl: 41-60.
Heyne, G. W., C. G. Melberg, P. Doroodchi, K. F. Parins, H. W. Kietzman, J. L. Everson, L. J. Ansen-Wilson and R. J. Lipinski (2015). "Definition of critical periods for Hedgehog pathway antagonist-induced holoprosencephaly, cleft lip, and cleft palate." PLoS One 10(3): e0120517.
Kim, C. H., H. W. Park, K. Kim and J. H. Yoon (2004). "Early development of the nose in human embryos: a stereomicroscopic and histologic analysis." Laryngoscope 114(10): 1791-1800.
Lipinski, R. J., C. Song, K. K. Sulik, J. L. Everson, J. J. Gipp, D. Yan, W. Bushman and I. J. Rowland (2010). "Cleft lip and palate results from Hedgehog signaling antagonism in the mouse: Phenotypic characterization and clinical implications." Birth Defects Res A Clin Mol Teratol 88(4): 232-240.
Liu, B., S. M. Rooker and J. A. Helms (2010). "Molecular control of facial morphology." Semin Cell Dev Biol 21(3): 309-313.
Rice, R., E. Connor and D. P. C. Rice (2006). "Expression patterns of Hedgehog signalling pathway members during mouse palate development." Gene Expression Patterns 6(2): 206-212.
Som, P. M. and T. P. Naidich (2013). "Illustrated review of the embryology and development of the facial region, part 1: Early face and lateral nasal cavities." AJNR Am J Neuroradiol 34(12): 2233-2240.
Som, P. M. and T. P. Naidich (2014). "Illustrated review of the embryology and development of the facial region, part 2: Late development of the fetal face and changes in the face from the newborn to adulthood." AJNR Am J Neuroradiol 35(1): 10-18.
Wang, Q., H. Kurosaka, M. Kikuchi, A. Nakaya, P. A. Trainor and T. Yamashiro (2019). "Perturbed development of cranial neural crest cells in association with reduced sonic hedgehog signaling underlies the pathogenesis of retinoic-acid-induced cleft palate." Dis Model Mech 12(10).
Warbrick, J. G. (1960). "The early development of the nasal cavity and upper lip in the human embryo." J Anat 94(Pt 3): 351-362.